Regulator: NUAK1
Type: protein
Organism: Homo sapiens
Identifier: O60285
Protein name: NUAK family SNF1-like kinase 1

Targets:
NUAK1 up-regulates the quantity of MAPT by phosphorylation at Ser673. PMID 27720485
NUAK1 up-regulates the activity of PPP1R10 by phosphorylation. PMID 32006464
NUAK1 up-regulates TP53 by phosphorylation at Ser15, Ser392. PMID 21317932
NUAK1 down-regulates the activity of CASP6 by phosphorylation at Ser257. PMID 15273717
NUAK1 down-regulates LATS1 by phosphorylation at Ser464. PMID 19927127
NUAK1 down-regulates PPP1R12A by phosphorylation at Ser472, Ser445, Ser910. PMID 20354225